Organism: Homo sapiens

Regulation collected from pathway and interaction resources:
Phosphorylation at Ser66 by PRKACA [PhosphoSite]
Binding partners, no direction known: PRKAR1A [HPRD, HuRI, IntAct, SPIKE; PMID 16189514, 31515488, 32296183]

Intercellular roles and location: plasma membrane

Target: C2orf88
Identifier: Q9BSF0
Protein name: A-kinase anchoring protein 19